Complex: SNARE complex (Ykt6, Stx5, Gosr2, Bet1)
Species: Rattus norvegicus
Database: CORUM
Description: SNARE complexes are major players in secretory and endocytic vesicular transport. For vesicular fusion, vesicular bound v-SNARE proteins (e.g. synaptobrevin/VAMP) and membrane bound t-SNARE proteins (e.g. syntaxin and SNAP-25) form a ternary complex which performs the fusion of vesicle and membrane. Ykt6 was found to be selectively expressed in brain neurons.
Functions: protein binding; vesicle fusion; synaptic vesicle transport; synaptic vesicle exocytosis; plasma membrane
Purification: coimmunoprecipitation
Reference: PMID 12589064

Subunits (4):
- Bet1 (Bet1 golgi vesicular membrane trafficking protein): BET1 homolog
- Gosr2 (golgi SNAP receptor complex member 2): Golgi SNAP receptor complex member 2
- Stx5 (syntaxin 5): Syntaxin-5
- Ykt6 (YKT6 vesicular SNARE protein): Synaptobrevin homolog YKT6
